# Sucrose 6'-phosphate
KEGG glycan G10508
Also called: Sucrose 6F-phosphate; (Fruf)1 (Glc)1 (P)1

## Properties
Mass: 422.3
Composition: (Fruf)1 (Glc)1 (P)1

## Reactions
UDP-D-glucose + D-Fructose 6-phosphate <=> UDP + Sucrose 6'-phosphate (R06073, EC 2.4.1.14)
Sucrose 6'-phosphate + H2O <=> beta-D-Fructose + alpha-D-Glucose 6-phosphate (R06102, EC 3.2.1.26)
Sucrose 6'-phosphate + H2O <=> Sucrose + Orthophosphate (R06211, EC 3.1.3.24)

## Comment
Same as: C02591

## Cross-references
GlyTouCan: G69451QS
JCGGDB: JCGG-STR005800
